Curated chemical-gene interactions, Comparative Toxicogenomics Database
Organism: Cavia porcellus

Interactions in context:
- the compound binds to and results in decreased activity of CRHR1 protein (PMID 15593376)
- the compound binds to and results in decreased activity of CRHR2 protein (PMID 15593376)

Compound: astressin (MeSH C104416)
